Organisms with evidence: Prunella vulgaris, Saccharomyces cerevisiae, Tapinella panuoides, Pseudomonas aeruginosa, Arabidopsis thaliana, Homo sapiens, Rattus norvegicus, Escherichia coli str. K-12 substr. MG1655, Bacillus subtilis, Clostridium sporogenes
Source: MetaCyc
The source copy stores no step order; order and directions below are inferred from shared metabolites.

Reaction steps:
1. L-tyrosine + 2-oxoglutarate <=> 3-(4-hydroxyphenyl)pyruvate + L-glutamate (EC 2.6.1.1, 2.6.1.57, 2.6.1.5, 2.6.1.27)
   enzyme: tyrosine aminotransferase [Prunella vulgaris], encoded by tat (A0A0U1ZFM1); cofactors: pyridoxal 5'-phosphate; located in cytosol
   enzyme: L-tyrosine transaminase, gene not recorded; activated by pyridoxal 5'-phosphate
   enzyme: L-tyrosine:2-oxoglutarate aminotransferase [Saccharomyces cerevisiae], encoded by ARO8 (YGL202W); cofactors: pyridoxal 5'-phosphate
   enzyme: L-tyrosine:2-oxoglutarate aminotransferase [Tapinella panuoides], encoded by atrD (B7STY2)
   enzyme: tyrosine aminotransferase [Pseudomonas aeruginosa], encoded by phhC (PA0870)
   enzyme: L-tyrosine:2-oxoglutarate aminotransferase [Saccharomyces cerevisiae], encoded by ARO9 (YHR137W)
   enzyme: L-tyrosine:2-oxoglutarate aminotransferase [Arabidopsis thaliana], encoded by TAA1 (At1g70560); located in cytoplasm
   enzyme: tyrosine aminotransferase, gene not recorded (protein subunit TAT 2); inhibited by α-aminooxy-β-phenylpropionate, (R)-3-(3,4-dihydroxyphenyl)lactate, carboxymethoxylamine
   enzyme: tyrosine aminotransferase [Homo sapiens], encoded by TAT (P17735); cofactors: pyridoxal 5'-phosphate
   enzyme: tyrosine aminotransferase [Rattus norvegicus], encoded by Tat (P04694); cofactors: pyridoxal 5'-phosphate
   enzyme: tyrosine aminotransferase [Escherichia coli], encoded by aspC (b0928); located in cytosol
   enzyme: tyrosine aminotransferase [Escherichia coli], encoded by tyrB (b4054); cofactors: pyridoxal 5'-phosphate; inhibited by 3-methyl-2-oxobutanoate, L-leucine, L-tyrosine; located in cytosol
   enzyme: tyrosine aminotransferase, gene not recorded (protein subunits of TAT1); inhibited by (R)-3-(3,4-dihydroxyphenyl)lactate, α-aminooxy-β-phenylpropionate, carboxymethoxylamine
   enzyme: tyrosine aminotransferase [Bacillus subtilis], encoded by aroJ
2. 3-(4-hydroxyphenyl)pyruvate + NADH + H+ => (R)-3-(4-hydroxyphenyl)lactate + NAD+ (EC 1.1.1.110)
   enzyme: 3-(4-hydroxyphenyl)pyruvate reductase [Clostridium sporogenes], encoded by fldH (IYC_08803)
3. 4-coumarate + a reduced electron-transfer flavoprotein => phloretate + an oxidized electron-transfer flavoprotein + H+ (EC 1.3.8.15)
   enzyme: 4-coumarate reductase [Clostridium sporogenes], encoded by acdA (CLOSPO_00312)
4. 4-coumarate + (R)-3-(4-hydroxyphenyl)lactoyl-CoA <=> (E)-4-coumaroyl-CoA + (R)-3-(4-hydroxyphenyl)lactate (EC 2.8.3.17)
   enzyme: trans-4-coumaroyl-CoA:(R)-3-(4-hydroxyphenyl)lactate CoA-transferase [Clostridium sporogenes], encoded by fldA (Q93AM1)
5. (R)-3-(4-hydroxyphenyl)lactoyl-CoA => (E)-4-coumaroyl-CoA + H2O (EC 4.2.1.175)
   enzyme: (R)-4-hydroxyphenyllactoyl-CoA dehydratase, gene not recorded; cofactors: a [4Fe-4S] iron-sulfur cluster
   enzyme: (R)-4-hydroxyphenyllactoyl-CoA dehydratase [Clostridium sporogenes], encoded by fldB (Q93AL9), fldC (Q93AL8)

Genes (16): tat, ARO8, atrD, phhC, ARO9, TAA1, TAT, Tat, aspC, tyrB, aroJ, fldH, acdA, fldA, fldB, fldC

The pathway described above is: L-tyrosine degradation V (reductive Stickland reaction)

Identifier: PWY-8016
Synonyms: L-tyrosine fermentation; L-tyrosine reductive fermentation
Pathway class: Stickland Fermentation (Reductive Branch); L-tyrosine Degradation
Expected taxonomic range: Bacteria
